Protein complexes predicted from mass spectrometry experiments, hu.MAP 3.0, confidence level 1 of 6 (1 is the highest)
Organism: Homo sapiens
Each line gives the genes, then the name.

ASPM, PNMA2 -> Complex 04000.1
RNGTT, KPNA1, CHD8 -> Complex 04001.1
MYO7A, NRBP1 -> Complex 04002.1
POTEJ, PFN3, TCHHL1 -> Complex 04003.1
CYTH3, CYTIP, CYTH1, IPCEF1, CNKSR1, CYTH2, FRMD4A -> Complex 04004.1
IBSP, CPAP -> Complex 04005.1
DDR1, PCDHGA6 -> Complex 04006.1
ASGR1, LVRN, PLVAP -> Complex 04007.1
RPL5, FAU -> Complex 04008.1
WDPCP, FUZ, CPLANE2, INTU -> Complex 04009.1
FASN, PTGR2 -> Complex 04010.1
S100A11, PRSS22 -> Complex 04011.1
KCNB2, KCNF1 -> Complex 04012.1
FAM170A, ZNF358 -> Complex 04013.1
GDAP1, CD274, MINPP1 -> Complex 04014.1
WDR47, KIF24, GLIS2, FAIM -> Complex 04015.1
SOX14, SOX2, SOX21 -> Complex 04016.1
NID2, PILRA -> Complex 04017.1
HOXC8, PGAM5, MAPK8IP3, MAPK8IP1 -> Complex 04018.1
KATNA1, KATNB1, KATNAL1, KATNBL1 -> Complex 04019.1
SMG8, SMG1, SMG9 -> Complex 04020.1
MAPK13, MAPK12, MYLK3 -> Complex 04021.1
MBL2, FBXO11, SCML4, LBHD1 -> Complex 04022.1
FXR1, RSPO1, ALKBH5, ALYREF, THOC6, POLDIP3, CHTOP -> Complex 04023.1
CASP1, CASP12 -> Complex 04024.1
DGCR6, REXO1, NPAP1 -> Complex 04025.1
DNM2, DNM1, DNM3 -> Complex 04026.1
ETV6, ETV7 -> Complex 04027.1
CDK5, CCNI, CDK5R1 -> Complex 04028.1
RWDD4, NOAZFP -> Complex 04029.1
MAPKAPK2, MAPK11, MAPKAPK3 -> Complex 04030.1
SIM1, ARNT2 -> Complex 04031.1
GMFG, GMFB, VAT1, FN3K -> Complex 04032.1
SNRNP200, PRPF8 -> Complex 04033.1
INSC, GPSM1 -> Complex 04034.1
TRMT61B, CARS2 -> Complex 04035.1
IGSF3, NAALADL2 -> Complex 04036.1
PABPN1L, PMPCB, PMPCA, ODAPH, MEI1, NUDT8, UNKL -> Complex 04037.1
TM4SF5, ATL1 -> Complex 04038.1
YEATS4, MYCL, MBTD1, EPC2, EP400, EPC1, MEAF6, ING3, TRRAP -> Complex 04039.1
